Drug: Somapacitan (USAN/INN)
KEGG drug D11194
Also called: Somapacitan (genetical recombination) (JAN); Somapacitan-beco; Sogroya (TN)

Properties
Formula: C1038H1609N273O319S9
Exact mass: 23290.5561
Mol weight: 23305.12
Type: Peptide
Sequence: FPTIPLSRLF DNAMLRAHRL HQLAFDTYQE FEEAYIPKEQ KYSFLQNPQT SLCFSESIPT PSNREETQQK SNLELLRISL LLIQSWLEPV QFLRSVFANS CVYGASDSNV YDLLKDLEEG IQTLMGRLED GSPRTGQIFK QTYSKFDTNS HNDDALLKNY GLLYCFRKDM DKVETFLRIV QCRSVEGSCG F (Disulfide bridge: 53-165, 182-189)

Efficacy
Growth hormone (GH) receptor agonist

Diseases
Growth hormone deficiency

Targets
GHR

Pathways of the targets
Neuroactive ligand-receptor interaction (hsa04080)
Growth hormone synthesis, secretion and action (hsa04935)

Networks
GHRH-GH-IGF signaling (nt06324)

Class
Hormonal agent
DG03170  Growth hormone receptor agonist

Classification
Anatomical Therapeutic Chemical (ATC) classification > H SYSTEMIC HORMONAL PREPARATIONS, EXCL. SEX HORMONES AND INSULINS > H01 PITUITARY AND HYPOTHALAMIC HORMONES AND ANALOGUES > H01A ANTERIOR PITUITARY LOBE HORMONES AND ANALOGUES > H01AC Somatropin and somatropin agonists > H01AC07 Somapacitan
USP drug classification > Hormonal Agents, Stimulant/Replacement/Modifying (Pituitary) > Somapacitan
Therapeutic category of drugs in Japan > 2  Agents affecting individual organs > 24  Hormones > 241  Pituitary hormone preparations > 2412  Anterior pituitary hormones
Drug groups > Hormonal agent > DG03170  Growth hormone receptor agonist
Target-based classification of drugs > Cytokines and receptors > Cytokine receptors > CSF and other factor receptors > GHR
New drug approvals in the USA [br08319.html] > New molecular entities and new therapeutic biological products
New drug approvals in Europe [br08329.html] > European public assessment reports (EPAR) authorised medicine
New drug approvals in Japan [br08318.html] > Drugs with new active ingredients
New drug approvals in the USA, Europe and Japan [br08328.html] > Approval dates by FDA, EMA and PMDA

Comment
Treatment of growth hormone dificiency
albumin-binding growth hormone
Therapeutic category: 2412
ATC code: H01AC07
Product: D11194<JP/US>

Cross-references
CAS: 1338578-34-9
PubChem: 384585173
